CDK8: pathway-derived functional interactions
Reactome functional interaction network. Organism: Homo sapiens.

CDK8 acts on [catalysis] SMAD2, SMAD3, SMAD4.
CDK8 acts on and is inhibited (-) by [activation, inhibition] TGFB1, TNF, WNT1, WNT10B.
CDK8 inhibits (-) and is acted on by [activation, inhibition, same reaction] CEBPA.
CDK8 is acted on by [activation] AJUBA.
CDK8 is functionally linked, without direction, to [same complex, same reaction, shared input] CREBBP, HELZ2, MED1, NCOA1, NCOA2, NCOA6, RXRA, SFN.
CDK8 is functionally linked, without direction, to [same complex, shared input] ASH2L, CCNC, DPY30, EP300, FAM120B, H3-3A, H3C1, H3C15, H4C1, KAT2B, KDM6A, KMT2D, MAML1, MAML2, MAML3, MED10, MED12, MED13, MED14, MED15, MED16, MED17, MED20, MED23, MED24, MED25, MED26, MED27, MED30, MED31, MED4, MED6, MED7, MED8, NCOA3, NCOA4, NOTCH1, PAGR1, PAXIP1, PPARG, PPARGC1A, PPARGC1B, RBBP5, RBPJ, SNW1, THRAP3, WDR5.
CDK8 is functionally linked, without direction, to [same complex] CDK19, MED11, MED13L, MED18, MED19, MED21, MED22, MED28, MED29, MED9.
CDK8 is functionally linked, without direction, to [same reaction] CARM1, CCND3, CDK4, CEBPB, CHD9, EBF1, PPARA, SMARCD3, TBL1X, TBL1XR1, TGS1.
CDK8 is functionally linked, without direction, to [shared input] FABP4, HDAC3, NCOR1, NCOR2.
CDK8 is inhibited by (-) [inhibition] CDK5.